A KEGG ortholog group

Pathways:
  NF-kappa B signaling pathway (map04064)
  Toll-like receptor signaling pathway (map04620)
  Alcoholic liver disease (map04936)
  Salmonella infection (map05132)
  Pertussis (map05133)
  Toxoplasmosis (map05145)
  Lipid and atherosclerosis (map05417)

The ortholog described above: lymphocyte antigen 96
KEGG ortholog K05400
Symbol: LY96, MD-2

Genes in model organisms:
  Homo sapiens (human): LY96
  Mus musculus (house mouse): Ly96
  Rattus norvegicus (rat): Ly96

References:
  Shimazu R et al. MD-2, a molecule that confers lipopolysaccharide responsiveness on Toll-like receptor 4. J Exp Med 189:1777-82 (1999) doi:10.1084/jem.189.11.1777
  Visintin A et al. MD-2. Immunobiology 211:437-47 (2006) doi:10.1016/j.imbio.2006.05.010
